Pathway figure: Illustration, presenting the biosynthetic pathway of colored anthocyanins
Paper: Plant In Vitro Systems as a Sustainable Source of Active Ingredients for Cosmeceutical Application. Andrey S. Marchev, et al. Molecules. 2020 May;25(9):2006. PMC7248771, F1

Caption: Illustration, presenting the biosynthetic pathway of colored anthocyanins. PAL, phenylalanine ammonia lyase (EC 4.3.1.24); TAL, tyrosine ammonia lyase (EC 4.3.1.23); C4H, cinnamate 4-hydroxylase (EC 1.14.14.91); ACC, acetyl-CoA carboxylase (EC 6.4.1.2); 4CL, 4-coumarate-CoA ligase (EC 6.2.1.12); CHS, chalcone synthase (EC 2.3.1.74); STS, stilbene synthase (EC 2.3.1.95); CHI, chalcone isomerase (EC 5.5.1.6); F3′H, flavonoid 3’-hydroxylase (EC 1.14.13.21); F3′5′H, flavonoid 3´5´-hydroxylase (EC 1.14.13.88); FNS, flavones synthase (EC 1.14.11.22); F3H, flavanone 3-hydroxylase (EC 1.14.11.9); DFR, dihydroflavonol 4-reductase (EC 1.1.1.219); ANS, anthocyanidin synthase (EC 1.14.20.4); LAR, leucoanthocyanidin reductase (EC 1.17.1.3); ANR, anthocyanidin reductase (EC 1.3.1.112); UFGT, UDP-glucose:flavonoid-3-O-glycosyltransferase (EC 2.4.1.115); GST, glutathione S-transferase (EC EC 2.5.1.18); MATE, multidrug and toxic compound extrusion transporter; ABC, ATP-binding cassette transporter. Phenylalanine is deaminated by PAL to form trans-cinnamic acid that is further converted into para-coumaric acid by C4H. Para-coumaric acid is conjugated with coenzyme A by the enzyme 4CL to obtain para-coumaroyl-CoA. The latter is condensed with three molecules of malonyl-CoA by CHS to generated naringenin chalcone. Subsequently, CHI stereospecifically converts the chalcone to its isomer naringenin. The B ring of naringenin is hydroxylated by F3´H or F3´5´H to produce eriodyctiol or penthahydroxy-flavanone. The (2S)-flavanones are next subjected to modification by the conversion of F3H into dihydroflavonols (dihydroquercetin, dihydrokaempferol and dihydromyricetin). Dihydrokaempferol could be directly oxidized by F3´H and F3´5´H to dihydroquercetin and dihydromyricetin. The obtained dihydroflavonols are reduced to colorless leucoanthocyanidins by DFR, which are then oxidized to colored anthocyanidins by the activity of ANS (synonyms leucocyanidin oxygenase: LDOX). Further, glycosylation is performed by UFGT, which occurs in the cytoplasm and produces chemically stable water-soluble pigments.
